# PLP2, proteolipid protein 2 (colonic epithelium-enriched) (Homo sapiens)

Lipid-related gene in the LIPID MAPS Proteome Database (LMP003016). Gene ID 5355. UniProt Q04941.

Synonyms: A4; A4LSB
Alternate names: proteolipid protein 2; intestinal membrane A4 protein; A4 differentiation-dependent protein; differentiation-dependent protein A4
Map Location: Xp11.23
Summary: This gene encodes an integral membrane protein that localizes to the endoplasmic reticulum in colonic epithelial cells. The encoded protein can multimerize and may function as an ion channel. A polymorphism in the promoter of this gene may be linked to an increased risk of X-linked mental retardation. A pseudogene of this gene is found on chromosome 5. [provided by RefSeq, Jan 2010]
Function: May play a role in cell differentiation in the intestinal epithelium.
Similarity: Contains 1 MARVEL domain. {ECO
Subcellular Location: Membrane; Multi-pass membrane protein.
Tissue Specificity: Enriched in colonic mucosa. The expression of A4 follows a gradient along the crypto-villus axis with the most abundant message occurring in the lower half of the crypt.
GO function: chemokine binding (IPI); ion transmembrane transporter activity (TAS)
GO process: chemotaxis (NAS); cytokine-mediated signaling pathway (NAS); ion transmembrane transport (TAS); ion transport (TAS)
GO component: endoplasmic reticulum (TAS); endoplasmic reticulum membrane (TAS); extracellular vesicular exosome (IDA); integral component of membrane (IEA); membrane (TAS); plasma membrane (IDA)
Domains: Marvel domain